Organism: Salmonella paratyphi A (strain AKU_12601)

Member: Glycogen synthase, gene glgA (SSPA3161), UniProt B5BHH9, EC 2.4.1.21
  [(1->4)-alpha-D-glucosyl](n) + ADP-alpha-D-glucose = [(1->4)-alpha-D-glucosyl](n+1) + ADP + H(+) [RHEA:18189]
  Function: Synthesizes alpha-1,4-glucan chains using ADP-glucose.
  Evidence for the pathway: by sequence model
Member: Glucose-1-phosphate adenylyltransferase, gene glgC (SSPA3162), UniProt B5BHI0, EC 2.7.7.27
  alpha-D-glucose 1-phosphate + ATP + H(+) = ADP-alpha-D-glucose + diphosphate [RHEA:12120]
  Regulation: Allosterically activated by fructose-1,6-bisphosphate (F16BP) and inhibited by AMP.
  Function: Involved in the biosynthesis of ADP-glucose, a building block required for the elongation reactions to produce glycogen. Catalyzes the reaction between ATP and alpha-D-glucose 1-phosphate (G1P) to produce pyrophosphate and ADP-Glc.
  Evidence for the pathway: by sequence model

Pathway: glycogen biosynthesis (glycan biosynthesis) in Salmonella paratyphi A (strain AKU_12601).
